fatty acid hydroxylase domain-containing protein 2
KEGG ortholog K22282
Symbol: FAXDC2

Functional classification
KEGG Orthology (KO) > Not Included in Pathway or Brite > Unclassified: metabolism > Lipid metabolism

Genes in model organisms
Homo sapiens (human): FAXDC2
Mus musculus (house mouse): Faxdc2
Drosophila melanogaster (fruit fly): CG1998
Caenorhabditis elegans (nematode): F49E12.10, drd-1
Rattus norvegicus (rat): Faxdc2
Danio rerio (zebrafish): faxdc2

Cross-references
COG: COG3000
